SLC5A3 (solute carrier family 5 (sodium/myo-inositol cotransporter), member 3)
Signalling relations curated in SPIKE. Organism: Homo sapiens.

- Upstream: NFAT5 activates (+) SLC5A3 by transcription regulation [Sheikh-Hamad 2004, PMID 15522988]